Ortholog: uncharacterized protein
KEGG ortholog K07149

Functional classification:
  KEGG Orthology (KO) > Not Included in Pathway or Brite > Poorly characterized > Function unknown

Genes in model organisms:
  Bacillus subtilis subsp. subtilis 168: yczE, yyaS

Cross-references:
  COG: COG2364
